ricinine
Danio rerio, Comparative Toxicogenomics Database, MeSH C019550

Ricinine results in increased expression of protein:
- ctnnb1 (PMID 25124862)
